A biosynthetic gene cluster
Organism: Thermobifida fusca YX (NCBI taxon 269800)
Biosynthetic class: NRPS, Type I
Locus: CP000088.1, positions 2172724-2196882
Annotation: completeness unknown, quality questionable.

Genes, in cluster order
- Tfu_1865 (AAZ55898.1; 1344 aa, - strand): amino acid adenylation. predicted role: biosynthetic; domain order Condensation_DCL - AMP-binding - PCP - Thioesterase
- Tfu_1866 (AAZ55899.1; 1074 aa, - strand): amino acid adenylation. predicted role: biosynthetic; domain order Condensation_DCL - AMP-binding - PCP
- Tfu_1867 (AAZ55900.1; 3629 aa, - strand): non-ribosomal peptide synthase:Amino acid adenylation. predicted role: biosynthetic; domain order Condensation_Starter - AMP-binding - PCP - Epimerization - TIGR01720 - Condensation_DCL - AMP-binding - PCP - Condensation_LCL - AMP-binding - PCP
- Tfu_1868 (AAZ55901.1; 84 aa, - strand): isochorismatase. predicted role: biosynthetic, additional; domain order PP-binding
- Tfu_1869 (AAZ55902.1; 438 aa, - strand): putative peptide monooxygenase. predicted role: biosynthetic; domains Orn_monoox
- Tfu_1870 (AAZ55903.1; 221 aa, - strand): isochorismatase. predicted role: biosynthetic, additional; EC 3.3.2.1
- Tfu_1871 (AAZ55904.1; 543 aa, - strand): 2,3-dihydroxybenzoate-AMP ligase. predicted role: biosynthetic, additional; domain order AMP-binding
- Tfu_1872 (AAZ55905.1; 393 aa, - strand): isochorismate synthase. predicted role: biosynthetic; domains EntC
- Tfu_1873 (AAZ55906.1; 260 aa, - strand): 2,3-dihydro-2,3-dihydroxybenzoate dehydrogenase; RBL00455. predicted role: biosynthetic; domain order PKS_KR

Assembly line
Modules named Unk have no recorded position, so they may be out of order or listed twice.
Module Unk01 on Tfu_1865 (NRPS type1): adenylation selecting N5-hydroxyornithine [Structure-based inference [PMID 18832174]]
Module Unk02 on Tfu_1866 (NRPS type1): adenylation selecting serine [Structure-based inference [PMID 18832174]]
Module Unk03 on Tfu_1867 (NRPS type1): adenylation selecting arginine [Structure-based inference [PMID 18832174]]
Module Unk04 on Tfu_1867 (NRPS type1): adenylation selecting glycine [Structure-based inference [PMID 18832174]]
Module Unk05 on Tfu_1867 (NRPS type1): adenylation selecting glycine [Structure-based inference [PMID 18832174]]
Module Unk06 on Tfu_1871 (NRPS type1): adenylation selecting 2,3-dihydroxybenzoic acid [Structure-based inference [PMID 18832174]]

References: PMID 18832174, doi:10.1073/pnas.0805451105

This cluster makes Fuscachelin A, Fuscachelin B, Fuscachelin C (MIBiG BGC0000359).

Compounds
- Fuscachelin A: C42H59N15O16, 1029.4264 Da; SMILES C1C[C@@H](C(=O)OC[C@@H](C(=O)N(C1)O)NC(=O)CNC(=O)CNC(=O)[C@@H](CCCN=C(N)N)NC(=O)C2=C(C(=CC=C2)O)O)NC(=O)CNC(=O)CNC(=O)[C@@H](CCCN=C(N)N)NC(=O)C3=C(C(=CC=C3)O)O; bioactivity: siderophore; structure evidence: NMR [doi:10.1073/pnas.0805451105]; database ids pubchem:60166555, npatlas:NPA020353
- Fuscachelin B: C42H61N15O17, 1047.4370 Da; SMILES C1=CC(=C(C(=C1)O)O)C(=O)N[C@H](CCCN=C(N)N)C(=O)NCC(=O)NCC(=O)N[C@@H](CCCN(C(=O)[C@H](CO)NC(=O)CNC(=O)CNC(=O)[C@@H](CCCN=C(N)N)NC(=O)C2=C(C(=CC=C2)O)O)O)C(=O)O; bioactivity: siderophore; structure evidence: NMR [doi:10.1073/pnas.0805451105]; database ids pubchem:60166556, npatlas:NPA020354
- Fuscachelin C: C42H62N16O16, 1046.4530 Da; SMILES C1=CC(=C(C(=C1)O)O)C(=O)N[C@H](CCCN=C(N)N)C(=O)NCC(=O)NCC(=O)N[C@@H](CCCN(C(=O)[C@H](CO)NC(=O)CNC(=O)CNC(=O)[C@@H](CCCN=C(N)N)NC(=O)C2=C(C(=CC=C2)O)O)O)C(=O)N; bioactivity: siderophore; structure evidence: NMR [doi:10.1073/pnas.0805451105]; database ids npatlas:NPA020355, pubchem:102390328